MNXR171747: reaction in the MetaNetX namespace

Reaction: (9Z)-octadecenoate (MNXM1364393) + a 2-acyl-sn-glycero-3-phosphoglycerol (MNXM743595) = a 1-(9Z-octadecenoyl)-2-acyl-sn-glycero-3-phosphoglycerol (MNXM743594) + H2O (WATER)
Not balanced or not checked.
Compounds:
- (9Z)-octadecenoate (MNXM1364393; chebi:30823), C18H33O2, charge -1, SMILES CCCCCCCC/C=C\CCCCCCCC(=O)[O-]
- a 2-acyl-sn-glycero-3-phosphoglycerol (MNXM743595; chebi:145393), C7H13O9P*, charge -1, SMILES [*]C(=O)O[C@H](CO)COP(=O)([O-])OCC(O)CO
- a 1-(9Z-octadecenoyl)-2-acyl-sn-glycero-3-phosphoglycerol (MNXM743594; chebi:145392), C25H45O10P*, charge -1, SMILES [*]C(=O)O[C@H](COC(=O)CCCCCCC/C=C\CCCCCCCC)COP(=O)([O-])OCC(O)CO
- H2O (WATER; mnx:WATER), H2O, charge 0, SMILES [H]O[H]

The same reaction in each source database:
- Rhea 62044: a 1-(9Z-octadecenoyl)-2-acyl-sn-glycero-3-phosphoglycerol + H2O = a 2-acyl-sn-glycero-3-phosphoglycerol + (9Z)-octadecenoate + H(+)
